The HlyC Haemolysin (HlyC) Family (TC 1.C.126)
==============================================

Transporter Classification Database family. Class 1: Channels/Pores; subclass 1.C: Pore-Forming Toxins (Proteins and Peptides). Superfamily: CNNM/HlyC Superfamily.

The HlyC Haemolysin (HlyC) Family The hemolysin C of Brachyspira hyodysenteriae (268 aas; ter Huurne et al., 1994; Hyatt and Joens 1997) and the Co2+-resistance protein, CorC of Salmonella typhimurium (273 aas; with one putative TMS (residues 163-181)) are homologous throughout most of their lengths to each other. They are also homologous to the C-terminal portions of 5 close paralogues in Bacillus subtilis, all of which are about 440 aas long and have an N-terminal 4 TMS domain. One representative B. subtilis paralogue is YrkA (434 aas; P54428). The CorC protein was believed to function as an auxiliary protein to the CorA Co2+/Mg2+ channel of S. typhimurium (Gibson et al., 1991). CorA is a member of the Metal Ion Transporter (MIT) family of α-type channels (TC #1.A.35). The HlyC family corresponds to SwissProt family UPF0053. MstE (1.A.26.1.2), CLC (2.A.49.6.1) and HlyC/CorC may all share a hydrophilic domain, and members of the HlyC family lack the 4 TMS transmembrane region and therefore are probably not transporters (see below). The bacterial proteins, YrkA and YhdP have three recognized domains: the 4-TMS DUF21 domain (residues 1-170), a nucleotide binding CBS domain (residues 225-335) and a CorC/HlyC domain (residues 360-430). The mammalian homologues have at least the first two of these domains which are preceded by an N-terminal TMS and an unidentified hydrophilic domain. The bacterial HlyC and CorC proteins (1.C.126.1.1 and 1.C.126.1.2) lack the 4 TMS DUF21 domain, but have the CBS and CorC/HlyC domains. Only the proteins with the DUF21 domain are likely to be transporters. The evidence is consistent with the conclusion that these homologues form divalent-cation-specific porters, possibly exporters.